# 9,15,9'-tricis-zeta-carotene cis-trans-isomerase
KEGG reaction R09655

Equation:
9,15,9'-tricis-zeta-Carotene <=> 9,9'-dicis-zeta-Carotene

Compounds:
* 9,9'-dicis-zeta-Carotene (C15857, C40H60)
* 9,15,9'-tricis-zeta-Carotene (C19764, C40H60)

Substrate-product pairs:
* 9,9'-dicis-zeta-Carotene / 9,15,9'-tricis-zeta-Carotene (RC02636)

Pathways:
* Carotenoid biosynthesis (map00906)
* Metabolic pathways (map01100)
* Biosynthesis of secondary metabolites (map01110)

Modules:
* Lycopene biosynthesis, geranylgeranyl-PP => lycopene (M00097)

Enzymes:
* zeta-carotene isomerase (EC 5.2.1.12)

Orthologs:
* zeta-carotene isomerase (Z-ISO, K15744): Arabidopsis Z-ISO

Cross-references:
* RHEA: 30970
